Organism: Homo sapiens
Source: miRTarBase
Content: experimentally tested microRNA to target interactions; genes are those of the organism named

Weak evidence from HITS-CLIP, PMID 19536157 (4):
- EPRS1 (glutamyl-prolyl-tRNA synthetase 1)
- LRP6 (LDL receptor related protein 6)
- OGG1 (8-oxoguanine DNA glycosylase)
- UBAP2L (ubiquitin associated protein 2 like)

Weak evidence from HITS-CLIP, PMID 21572407 (1):
APOL4

Weak evidence from HITS-CLIP, PMID 23824327 (7):
- ARL4C (ARF like GTPase 4C)
- CLN6 (CLN6 transmembrane ER protein)
- HEYL (hes related family bHLH transcription factor with YRPW motif like)
- KICS2 (KICSTOR subunit 2)
- RBBP4 (RB binding protein 4, chromatin remodeling factor)
- TMEM154 (transmembrane protein 154)
- VCAM1 (vascular cell adhesion molecule 1)

Weak evidence from PAR-CLIP, PMID 20371350 (1):
- SPIN4 (spindlin family member 4)

Weak evidence from PAR-CLIP, PMID 21572407 (3):
- CHIC1 (cysteine rich hydrophobic domain 1)
- UBA6 (ubiquitin like modifier activating enzyme 6)
- UCK2 (uridine-cytidine kinase 2)

Weak evidence from PAR-CLIP, PMID 22012620 (5):
- TMEM131L (transmembrane 131 like)
- FOXK2 (forkhead box K2)
- TRPV2 (transient receptor potential cation channel subfamily V member 2)
- ORC4 (origin recognition complex subunit 4)
- PCNP (PEST proteolytic signal containing nuclear protein)

Weak evidence from PAR-CLIP, PMID 22291592 (1):
- ERAP2 (endoplasmic reticulum aminopeptidase 2)

Weak evidence from PAR-CLIP, PMID 23446348 (3):
DCC, GTF2IRD2, EIF4H

Weak evidence from PAR-CLIP, PMID 23592263 (2):
WDR26, ELL2

Weak evidence from PAR-CLIP, PMID 24398324 (1):
SMIM11

Weak evidence from PAR-CLIP, PMID 26701625 (3):
FBXL14, PPP6R1, ZSCAN25

Weak evidence from PAR-CLIP, PMID 27292025 (2):
- RPA1 (replication protein A1)
- MRTO4 (MRT4 homolog, ribosome maturation factor)

microRNA: hsa-miR-5092
